MYBL2: innate immunity interactions
Curated in InnateDB. Organism: Homo sapiens.

- Complex of 3 interactors (physical association). anti tag coimmunoprecipitation, epithelial cell, embryonic kidney cell line, PMID 14769798; anti bait coimmunoprecipitation, macrophage, PMID 14769798